an N-acyl-sphingoid 1-phosphoethanolamine (cpd40350) in ModelSEED biochemistry

formula C6H13N2O6PR2, charge 0; SMILES *C(=O)N[C@@H](COP(=O)([O-])OCC[NH3+])[C@@H](*)O

Synonyms: N-acylceramide phosphoethanolamine zwitterion; a ceramide phosphoethanolamine; a ceramide phosphorylethanolamine; an N-acylceramide phosphoethanolamine

MetaCyc Ceramide-Phosphoethanolamines; ChEBI 73202

Formed in:
- CDPethanolamine + an N-acyl-sphingoid base <=> CMP + H+ + an N-acyl-sphingoid 1-phosphoethanolamine (rxn52177)
- CDPethanolamine + Ceramides <=> CMP + H+ + an N-acyl-sphingoid 1-phosphoethanolamine (rxn60298)